(Gal)3 (GlcNAc)4
KEGG glycan G11191

[Properties]
* Mass: 1317.2
* Composition: (Gal)3 (GlcNAc)4

[Cross-references]
* GlyTouCan: G75265AZ
* JCGGDB: JCGG-STR015434

[References]
* Murata T et al. Kinetic studies on endo-beta-galactosidase by a novel colorimetric assay and synthesis of N-acetyllactosamine-repeating oligosaccharide beta-glycosides using its transglycosylation activity. Eur J Biochem 270:3709-19 (2003) PMID:12950254
